STAT1-STAT2 (STAT1-STAT2 heterodimer)
Signalling relations curated in SPIKE. Organism: Homo sapiens.

Complex with members: STAT1, STAT2
Upstream: JAK activates (+) STAT1-STAT2 by phosphorylation, acting on STAT1 [Decker 2005, PMID 16110316]